Dual specificity protein kinase CLK1 (gene CLK1, UniProt P49759, HMDBP01254, locus 2q33); also called CDC-like kinase 1

Organism: Homo sapiens
Type: enzyme
EC: 2.7.12.1
Location: Nucleus
General function: Involved in protein kinase activity
Specific function: Phosphorylates serine- and arginine-rich (SR) proteins of the spliceosomal complex may be a constituent of a network of regulatory mechanisms that enable SR proteins to control RNA splicing. Phosphorylates serines, threonines and tyrosines
Domains: Pkinase (PF00069)

Associated metabolites:
Adenosine triphosphate; ADP

Gene Ontology:
Function: catalytic activity; protein kinase activity; protein serine/threonine kinase activity; purine nucleoside binding; binding; transferase activity; transferase activity, transferring phosphorus-containing groups; kinase activity; nucleoside binding; adenyl nucleotide binding; adenyl ribonucleotide binding; atp binding
Process: metabolic process; phosphorylation; phosphate metabolic process; phosphorus metabolic process; cellular metabolic process; protein amino acid phosphorylation

References:
PMID 14702039, PMID 15815621, PMID 15489334, PMID 18669648, PMID 18691976, PMID 19369195, PMID 17081983, PMID 14759258, PMID 17344846, PMID 1704889, PMID 7990150